Reprogramming of Strawberry (Fragaria vesca) Root Transcriptome in Response to Phytophthora cactorum
Reprogramming of Strawberry (Fragaria vesca) Root Transcriptome in Response to Phytophthora cactorum. Anna Toljamo, et al. PLoS One. 2016;11(8):e0161078. PMC4982697, F2

Several genes involved in MVA pathway were up-regulated, whereas none of the MEP pathway genes were up-regulated. Products of the MVA pathway appear to be targeted to sesquiterpenoid and triterpenoid biosynthesis rather than to sterol biosynthesis. AACT, acetoacetyl-CoA thiolase; HMGS, 3-hydroxy-3-methylglutaryl-CoA synthase; HMGR, 3-hydroxy-3-methylglutaryl-CoA reductase; MVK, mevalonate kinase; PMK, phosphomevalonate kinase; MPDC, diphosphomevalonate decarboxylase; IDI, isopentenyl-diphosphate Delta-isomerase; DXS, 1-deoxy-D-xylulose-5-phosphate synthase; DXR, 1-deoxy-D-xylulose 5-phosphate reductoisomerase; MCT, 2-C-methyl-D-erythritol 4-phosphate cytidyltransferase; CMK, 4-(cytidine 5’-diphospho)-2-C-methyl-D-erythritol kinase; MDS, 2-C-methyl-D-erythritol 2,4-cyclodiphosphate synthase; HDS, 1-hydroxy-2-methyl-2-butenyl 4-diphosphate synthase; HDR, 1-hydroxy-2-methyl-2-butenyl 4-diphosphate reductase; FPS, farnesyl diphosphate synthase; GPPS, geranyl diphosphate synthase; GGPPS, geranylgeranyl diphosphate synthase; SQS, squalene synthase; SQE, squalene epoxidase; GDS, (-)-germacrene D synthase-like; BAS, beta-amyrin synthase-like; CAS, cycloartenol synthase -like; APS, (-)-alpha-pinene synthase-like.
